Organism: Prochlorococcus marinus (strain NATL1A)

Sub-pathway: biotin from 7,8-diaminononanoate
Step 2 of 2: Biotin synthase, gene bioB (NATL1_14871), UniProt A2C3I4, EC 2.8.1.6
  (4R,5S)-dethiobiotin + (sulfur carrier)-SH + 2 reduced [2Fe-2S]-[ferredoxin] + 2 S-adenosyl-L-methionine = (sulfur carrier)-H + biotin + 2 5'-deoxyadenosine + 2 L-methionine + 2 oxidized [2Fe-2S]-[ferredoxin] [RHEA:22060]
  Cofactors: [4Fe-4S] cluster, [2Fe-2S] cluster
  Function: Catalyzes the conversion of dethiobiotin (DTB) to biotin by the insertion of a sulfur atom into dethiobiotin via a radical-based mechanism.
  Evidence for the pathway: by sequence model

Pathway: biotin biosynthesis (cofactor biosynthesis) in Prochlorococcus marinus (strain NATL1A).
